Organism: Homo sapiens
Source: miRTarBase
Content: experimentally tested microRNA to target interactions; genes are those of the organism named

Weak evidence from HITS-CLIP, PMID 19536157 (10):
- MOCS2 (molybdenum cofactor synthesis 2)
- ASGR1 (asialoglycoprotein receptor 1)
- PPP1CB (protein phosphatase 1 catalytic subunit beta)
- CENPH (centromere protein H)
- ATP6V1C1 (ATPase H+ transporting V1 subunit C1)
- SLC15A4 (solute carrier family 15 member 4)
- GPR75 (G protein-coupled receptor 75)
- PTGIS (prostaglandin I2 synthase)
- SESTD1 (SEC14 and spectrin domain containing 1)
- GEN1 (GEN1 structure-specific endonuclease)

Weak evidence from HITS-CLIP, PMID 23313552 (6):
- CLIP1 (CAP-Gly domain containing linker protein 1)
- KLF2 (KLF transcription factor 2)
- RPS24 (ribosomal protein S24)
- USP15 (ubiquitin specific peptidase 15)
- ZBTB7A (zinc finger and BTB domain containing 7A)
- RNF38 (ring finger protein 38)

Weak evidence from HITS-CLIP, PMID 23824327 (68):
AMOTL2, AR, ARK2C, BMPR1B, BRPF3, CCDC71L, CENPL, CEP85L, CYTIP, DCP2, DEPTOR, ELMOD2, EMC3, EXOC6, FAM217B, FAXC, FBXO25, FSD1L, GALNT5, GNAQ, GUCD1, HAPSTR1, HAS2, HNRNPDL, HS3ST5,
IGSF9B, IP6K2, KCNJ13, LPXN, MCOLN3, MKX, MON1B, NHLRC2, NOX5, ODF4, PIK3C2B, PIP4K2A, POLR1A, PPIL2, PRDM2, PRICKLE1, PTPN14, RAB3GAP2, RCAN1, SCN1A, SETBP1, SLC35E2A, SLC8A1, SPOP, SRSF1,
ST6GALNAC3, STC2, SUGT1, SYNJ2BP, SZRD1, TACC1, TIGAR, TIMM10, TRIM44, TRMT9B, WEE1, ZDHHC21, ZDHHC23, ZMYM6, ZNF319, ZNF626, ZNF792, ZWINT

Weak evidence from HITS-CLIP, PMID 27418678 (3):
GPR22, COPS7B, FBRSL1

Weak evidence from PAR-CLIP, PMID 20371350 (16):
- C17orf58 (chromosome 17 open reading frame 58)
- CCNT1 (cyclin T1)
- CEP55 (centrosomal protein 55)
- CPSF6 (cleavage and polyadenylation specific factor 6)
- DNAJC10 (DnaJ heat shock protein family (Hsp40) member C10)
- EIF4G2 (eukaryotic translation initiation factor 4 gamma 2)
- ELAVL1 (ELAV like RNA binding protein 1)
- HMGB2 (high mobility group box 2)
- LRPAP1 (LDL receptor related protein associated protein 1)
- PRR14L (proline rich 14 like)
- QKI (QKI, KH domain containing RNA binding)
- SCD (stearoyl-CoA desaturase)
- SIX1 (SIX homeobox 1)
- STAT2 (signal transducer and activator of transcription 2)
- ZFHX3 (zinc finger homeobox 3)
- ZNF562 (zinc finger protein 562)

Weak evidence from PAR-CLIP, PMID 21572407 (17):
ARC, GIGYF1, CBX5, LMNB2, IRF2BP2, DAD1, USP28, FASN, PITPNB, PPP1R15B, NXPE3, CCND2, AKIRIN2, NFIB, H3-5, APOL6, BEND4

Weak evidence from PAR-CLIP, PMID 22012620 (10):
ARL9 CCNL2 HOXA13 L3MBTL2 LDLR SIX4 TMEM164 UNKL USP51 VSTM5

Weak evidence from PAR-CLIP, PMID 22100165 (9):
AADAC ANAPC1 ARGFX CUL3 KLF5 RCOR1 SMC3 SREK1IP1 ST8SIA5

Weak evidence from PAR-CLIP, PMID 22291592 (1):
- CDCA7 (cell division cycle associated 7)

Weak evidence from PAR-CLIP, PMID 23446348 (9):
- ARIH1 (ariadne RBR E3 ubiquitin protein ligase 1)
- DCAF4L1 (DDB1 and CUL4 associated factor 4 like 1)
- ELF2 (E74 like ETS transcription factor 2)
- GALK2 (galactokinase 2)
- H3-3B (H3.3 histone B)
- LYPD6 (LY6/PLAUR domain containing 6)
- METAP2 (methionyl aminopeptidase 2)
- OSTF1 (osteoclast stimulating factor 1)
- PLEKHG3 (pleckstrin homology and RhoGEF domain containing G3)

Weak evidence from PAR-CLIP, PMID 23592263 (12):
ANKRD40, CALCR, COIL, CRCP, FNDC3A, MT1E, MT2A, RRM2, SF3A1, SPRED1, TYRP1, ZDHHC6

Weak evidence from PAR-CLIP, PMID 23708386 (1):
EDN3

Weak evidence from PAR-CLIP, PMID 24398324 (2):
- RPS6KB1 (ribosomal protein S6 kinase B1)
- VPS4A (vacuolar protein sorting 4 homolog A)

Weak evidence from PAR-CLIP, PMID 26701625 (5):
- AGO2 (argonaute RISC catalytic component 2)
- GRK2 (G protein-coupled receptor kinase 2)
- NUCKS1 (nuclear casein kinase and cyclin dependent kinase substrate 1)
- SGTA (small glutamine rich tetratricopeptide repeat co-chaperone alpha)
- SMAD5 (SMAD family member 5)

Weak evidence from PAR-CLIP, PMID 27292025 (3):
- HNRNPUL1 (heterogeneous nuclear ribonucleoprotein U like 1)
- MEIS1 (Meis homeobox 1)
- DCBLD2 (discoidin, CUB and LCCL domain containing 2)

microRNA: hsa-miR-4668-3p
